Organism: Rickettsia canadensis (strain McKiel)

Sub-pathway: protein N(6)-(lipoyl)lysine from octanoyl-[acyl-carrier-protein]
Step 1 of 2: Octanoyltransferase, gene lipB (A1E_05610), UniProt A8F0A0, EC 2.3.1.181
  octanoyl-[ACP] + L-lysyl-[protein] = N(6)-octanoyl-L-lysyl-[protein] + holo-[ACP] + H(+) [RHEA:17665]
  Location: Cytoplasm
  Function: Catalyzes the transfer of endogenously produced octanoic acid from octanoyl-acyl-carrier-protein onto the lipoyl domains of lipoate-dependent enzymes. Lipoyl-ACP can also act as a substrate although octanoyl-ACP is likely to be the physiological substrate.
  Evidence for the pathway: by sequence model
Step 2 of 2: Lipoyl synthase, gene lipA (A1E_04770), UniProt A8EZU2, EC 2.8.1.8
  [[Fe-S] cluster scaffold protein carrying a second [4Fe-4S](2+) cluster] + N(6)-octanoyl-L-lysyl-[protein] + 2 oxidized [2Fe-2S]-[ferredoxin] + 2 S-adenosyl-L-methionine + 4 H(+) = [[Fe-S] cluster scaffold protein] + N(6)-[(R)-dihydrolipoyl]-L-lysyl-[protein] + 4 Fe(3+) + 2 hydrogen sulfide + 2 5'-deoxyadenosine + 2 L-methionine + 2 reduced [2Fe-2S]-[ferredoxin] [RHEA:16585]
  Cofactors: [4Fe-4S] cluster
  Location: Cytoplasm
  Evidence for the pathway: by sequence model

Pathway: protein lipoylation via endogenous pathway (protein modification) in Rickettsia canadensis (strain McKiel).
